MNXR203046: reaction in the MetaNetX namespace

Reaction: acetyl-CoA (MNXM1104266) + a ganglioside GD3 (d18:1(4E)) (MNXM730360) = a ganglioside Ac-O-7-GD3(d18:1(4E)) (MNXM1561314) + CoA (MNXM727276)
Not balanced or not checked.
Compounds:
- acetyl-CoA (MNXM1104266; chebi:57288), C23H34N7O17P3S, charge -4, SMILES CC(=O)SCCNC(=O)CCNC(=O)[C@H](O)C(C)(C)COP(=O)([O-])OP(=O)([O-])OC[C@H]1O[C@@H](N2C=NC3=C2N=CN=C3N)[C@H](O)[C@@H]1OP(=O)([O-])[O-]
- a ganglioside GD3 (d18:1(4E)) (MNXM730360; chebi:78436), C53H88N3O29*, charge -2, SMILES [*]C(=O)N[C@@H](CO[C@@H]1O[C@H](CO)[C@@H](O[C@@H]2O[C@H](CO)[C@H](O)[C@H](O[C@]3(C(=O)[O-])C[C@H](O)[C@@H](NC(C)=O)[C@H]([C@H](O)[C@@H](CO)O[C@]4(C(=O)[O-])C[C@H](O)[C@@H](NC(C)=O)[C@H]([C@H](O)[C@H](O)CO)O4)O3)[C@H]2O)[C@H](O)[C@H]1O)[C@H](O)/C=C/CCCCCCCCCCCCC
- a ganglioside Ac-O-7-GD3(d18:1(4E)) (MNXM1561314; chebi:228242), C55H90N3O30*, charge -2, SMILES [*]C(=O)N[C@@H](CO[C@@H]1O[C@H](CO)[C@@H](O[C@@H]2O[C@H](CO)[C@H](O)[C@H](O[C@]3(C(=O)[O-])C[C@H](O)[C@@H](NC(C)=O)[C@H]([C@H](O)[C@@H](CO)O[C@]4(C(=O)[O-])C[C@H](O)[C@@H](NC(C)=O)[C@H]([C@H](OC(C)=O)[C@H](O)CO)O4)O3)[C@H]2O)[C@H](O)[C@H]1O)[C@H](O)/C=C/CCCCCCCCCCCCC
- CoA (MNXM727276; chebi:57287), C21H32N7O16P3S, charge -4, SMILES CC(C)(COP(=O)([O-])OP(=O)([O-])OC[C@H]1O[C@@H](N2C=NC3=C2N=CN=C3N)[C@H](O)[C@@H]1OP(=O)([O-])[O-])[C@@H](O)C(=O)NCCC(=O)NCCS

The same reaction in each source database:
- Rhea 79499: a ganglioside GD3 (d18:1(4E)) + acetyl-CoA = a ganglioside Ac-O-7-GD3(d18:1(4E)) + CoA
